A glycan

## Properties
  Mass: 1493.4 (Cer)
  Composition: (Gal)3 (Glc)1 (GlcNAc)2 (LFuc)3 (Cer)1

## Classification
  Cancer-associated carbohydrates [br08441.html] > Glycosphingolipid

The glycan described above: Trifucosyl Lewis b
KEGG glycan G01843
Also called: (Gal)3 (Glc)1 (GlcNAc)2 (LFuc)3 (Cer)1

## Cross-references
  CCSD
  GlyTouCan: G37974GN
  JCGGDB: JCGG-STR019574
  GlycoEpitope: EP0092
